Curated chemical-gene interactions, Comparative Toxicogenomics Database
Organism: Mus musculus

Interactions in context:
- NOG protein inhibits the reaction [the compound inhibits the reaction [FSHB protein results in increased expression of CYP11A1 mRNA]] (PMID 23137853)
- NOG protein inhibits the reaction [the compound inhibits the reaction [FSHB protein results in increased abundance of Cyclic AMP]] (PMID 23137853)
- NOG protein inhibits the reaction [the compound inhibits the reaction [FSHB protein results in increased abundance of Progesterone]] (PMID 23137853)
- NOG protein inhibits the reaction [the compound inhibits the reaction [FSHB protein results in increased expression of HSD3B2 mRNA]] (PMID 23137853)
- NOG protein inhibits the reaction [the compound inhibits the reaction [FSHB protein results in increased expression of STAR mRNA]] (PMID 23137853)

Effects on cell and tissue processes:
- the compound inhibits the reaction [[Nitrogen co-treated with Iodoacetic Acid] results in increased cell death], in Retina (PMID 18624922)
- SSTR1 gene mutant form inhibits the reaction [the compound inhibits the reaction [[Nitrogen co-treated with Iodoacetic Acid] results in increased cell death]], in Retina (PMID 18624922)

Compound: pasireotide (MeSH C517782)
